Oxidation of PTEN in cardiovascular remodeling and myogenic constriction
Redox Regulation of PTEN by Reactive Oxygen Species: Its Role in Physiological Processes. Vu Hoang Trinh, et al. Antioxidants (Basel). 2024 Feb;13(2). PMC10886030, F1

Oxidation of PTEN in cardiovascular remodeling and myogenic constriction. Ischemia or elevated blood pressure conditions induce the production of ROS. These ROS deactivate PTEN, leading to an increase in the AKT signaling pathway. The activation of the AKT pathway enhances cell survival, proliferation, and differentiation. Furthermore, PTEN-mediated AKT activation upregulates IL-10 expression, promoting cardiac remodeling and preventing apoptosis. It also elevates VEGF expression, facilitating angiogenesis. This mechanism also involves L-type calcium channel activity and the formation of IP3, which stimulates Ca2+ secretion, thus increasing intracellular Ca2+ levels and promoting myogenic constriction

Possible Homo sapiens genes, matched automatically to the figure's text: PTEN, ATP2A1, ATP2A2, ATP2A3, VEGFA, VEGFB, VEGFC, VEGFD, PGF, AKT1, AKT2, AKT3, CYBB, IL10, TNF, MMP2, PIK3CA, PIK3CB, PIK3CD, PIK3CG, PIK3R3, PIK3R4, PIK3R5, PIK3R6, PIK3R1, PIK3R2
